an acetoacetyl-[acp domain within a fatty acid synthase] (cpd48564) in ModelSEED biochemistry

formula C18H30N3O10PR2S, charge 0; SMILES *[NH2+][C@@H](COP(=O)([O-])OCC(C)(C)[C@@H](O)C(=O)NCCC(=O)NCCSC(=O)CC(C)=O)C(*)=O

MetaCyc Acetoacetyl-TYPE-I-FAS-ACP

Formed in:
- NADP + a (3R)-3-hydroxybutanoyl-[acp domain within a fatty acid synthase] <=> NADPH + H+ + an acetoacetyl-[acp domain within a fatty acid synthase] (rxn57458)
- H+ + Malonyl-CoA + an acetyl-[acp domain within a fatty acid synthase] <=> CoA + CO2 + an acetoacetyl-[acp domain within a fatty acid synthase] (rxn58073)